PAF1: pathway-derived functional interactions
Reactome functional interaction network. Organism: Homo sapiens.

PAF1 is acted on by [expression control] CTCF, NR3C1, REST.
PAF1 is functionally linked, without direction, to [same complex, shared input] AFF4, CCNH, CCNK, CCNT1, CCNT2, CDK7, CDK9, CTDP1, EAF1, EAF2, ELL, ELOA, ELOA2, ELOB, ELOC, ERCC2, ERCC3, GTF2F1, GTF2F2, GTF2H1, GTF2H2, GTF2H3, GTF2H4, GTF2H5, H2BC1, H2BC11, H2BC12, H2BC13, H2BC14, H2BC15, H2BC17, H2BC3, H2BC4, H2BC5, H2BC9, IWS1, MLLT1, MLLT3, MNAT1, NELFA, NELFB, NELFCD, NELFE, POLR2A, POLR2B, POLR2C, POLR2D, POLR2E, POLR2F, POLR2G, POLR2H, POLR2I, POLR2J, POLR2K, POLR2L, RNF20, RNF40, RPS27A, SSRP1, SUPT16H, SUPT4H1, SUPT5H, SUPT6H, TCEA1, UBA52, UBB, UBC, UBE2A, UBE2B, WAC.
PAF1 is functionally linked, without direction, to [same complex] CDC73, CTR9, LEO1, RTF1, SKIC8.